MLNR: pathway-derived functional interactions
Reactome functional interaction network. Organism: Homo sapiens.

MLNR is acted on by [catalysis, shared input] CYSLTR1, CYSLTR2.
MLNR is functionally linked, without direction, to [same complex, shared input] GNA11, GNA14, GNA15, GNAQ, GNB1, GNG2, MLN.